Equation: O-alkylglycerone + ATP = a 1-O-alkylglycerone 3-phosphate + ADP + H(+)
Left side:
- O-alkylglycerone: CHEBI:17567; formula C3H5O3R, charge 0; SMILES *OCC(=O)CO
- ATP [ATP(4−)]: CHEBI:30616; formula C10H12N5O13P3, charge -4; SMILES Nc1ncnc2c1ncn2[C@@H]1O[C@H](COP(=O)([O-])OP(=O)([O-])OP(=O)([O-])[O-])[C@@H](O)[C@H]1O
Right side:
- a 1-O-alkylglycerone 3-phosphate [1-alkylglycerone 3-phosphate(2−)]: CHEBI:73315; formula C3H4O6PR, charge -2; SMILES *OCC(=O)COP(=O)([O-])[O-]
- ADP [ADP(3−)]: CHEBI:456216; formula C10H12N5O10P2, charge -3; SMILES Nc1ncnc2c1ncn2[C@@H]1O[C@H](COP(=O)([O-])OP(=O)([O-])[O-])[C@@H](O)[C@H]1O
- H(+) [hydron]: CHEBI:15378; formula H, charge 1; SMILES [H+]
Reaction SMILES (left to right): *OCC(=O)CO.NC1=NC=NC2=C1N=CN2[C@@H]1O[C@H](COP(=O)([O-])OP(=O)([O-])OP(=O)([O-])[O-])[C@@H](O)[C@H]1O>>*OCC(=O)COP(=O)([O-])[O-].NC1=NC=NC2=C1N=CN2[C@@H]1O[C@H](COP(=O)([O-])OP(=O)([O-])[O-])[C@@H](O)[C@H]1O.[H+]
Status: approved, chemically balanced.

Literature: PMID:4147653

Enzyme classification: EC 2.7.1.84, alkylglycerone kinase
Gene Ontology function: GO:0047650 alkylglycerone kinase activity
Cross-references: MetaCyc ALKYLGLYCERONE-KINASE-RXN; KEGG R03944
Rhea entry RHEA:23088.
